Organism: Actinobacillus pleuropneumoniae serotype 7 (strain AP76)

Member: Alpha-1,6-glucosyltransferase, gene APP7_1696, UniProt B3H2N1, EC 2.4.1.-
  Location: Cytoplasm
  Function: Catalyzes the transfer of a glucose moiety from UDP-glucose to another glucose that is N-linked to an asparagine within a peptide or protein. Can act in a repetitive manner, and this way it elongates the N-linked glucose by a glycan chain consisting of several alpha-1->6 linked glucose residues. Is able to add up to six glucose units in vitro. Cannot use UDP-Gal, UDP-GlcNAc or UDP-GalNAc as a substrate donor.
  Evidence for the pathway: experimental (PMID:21852240)
Member: UDP-glucose:protein N-beta-glucosyltransferase, gene APP7_1697, UniProt B3H2N2, EC 2.4.1.-
  L-asparaginyl-[protein] + UDP-alpha-D-glucose = N(4)-(beta-D-glucosyl)-L-asparaginyl-[protein] + UDP + H(+) [RHEA:45952] PMID:21852240
  Location: Cytoplasm
  Function: Inverting glycosyltransferase that catalyzes the transfer of one glucose moiety from UDP-glucose to an asparagine residue in peptides and proteins containing the NX(S/T) motif, resulting in their modification with a beta-linked 1,N-glucose. Likely acts as a key component of a general protein glycosylation system. Also accepts UDP-galactose as a substrate donor, albeit with low efficiency. Cannot use UDP-GlcNAc or UDP-GalNAc as substrate donor.
  Evidence for the pathway: experimental (PMID:21852240)

Pathway: protein glycosylation (protein modification) in Actinobacillus pleuropneumoniae serotype 7 (strain AP76).
